A KEGG ortholog group

Pathways
Pathogenic Escherichia coli infection (map05130)
Salmonella infection (map05132)

The ortholog described above: abl interactor 1
KEGG ortholog K23649
Symbol: ABI1

Genes in model organisms
Homo sapiens (human): ABI1
Mus musculus (house mouse): Abi1
Rattus norvegicus (rat): Abi1
Danio rerio (zebrafish): abi1a, abi1b

References
Courtney KD et al. Localization and phosphorylation of Abl-interactor proteins, Abi-1 and Abi-2, in the developing nervous system. Mol Cell Neurosci 16:244-57 (2000) doi:10.1006/mcne.2000.0865
